sterol 14alpha-demethylase
Rhea reaction RHEA:54028

Enzyme classification: EC 1.14.14.154, sterol 14alpha-demethylase
Equation: a 14alpha-methyl steroid + 3 reduced [NADPH--hemoprotein reductase] + 3 O2 = a Delta(14) steroid + formate + 3 oxidized [NADPH--hemoprotein reductase] + 4 H2O + 4 H(+)
Left side:
- a 14alpha-methyl steroid [14α-methyl steroid]: CHEBI:138029; formula C20H33R, charge 0; SMILES *C1CC[C@@]2(C)C3CCC4CCCCC4(C)C3CCC12C
- 3 x reduced [NADPH--hemoprotein reductase]: GENERIC:11964; reactive part FMNH2 (CHEBI:57618)
- 3 x O2 [dioxygen]: CHEBI:15379; formula O2, charge 0; SMILES O=O
Right side:
- a Delta(14) steroid [Δ14 steroid]: CHEBI:138031; formula C19H29R, charge 0; SMILES *C1CC=C2C3CCC4CCCCC4(C)C3CCC21C
- formate: CHEBI:15740; formula CHO2, charge -1; SMILES O=C[O-]
- 3 x oxidized [NADPH--hemoprotein reductase]: GENERIC:11965; reactive part FMN (CHEBI:58210)
- 4 x H2O [water]: CHEBI:15377; formula H2O, charge 0; SMILES O
- 4 x H(+) [hydron]: CHEBI:15378; formula H, charge 1; SMILES [H+]
Reaction SMILES (left to right): *C1CC[C@@]2(C)C3CCC4CCCCC4(C)C3CCC12C.CC1=C(C)C=C2C(=C1)NC1=C(NC(=O)NC1=O)N2C[C@H](O)[C@H](O)[C@H](O)COP(=O)([O-])[O-].CC1=C(C)C=C2C(=C1)NC1=C(NC(=O)NC1=O)N2C[C@H](O)[C@H](O)[C@H](O)COP(=O)([O-])[O-].CC1=C(C)C=C2C(=C1)NC1=C(NC(=O)NC1=O)N2C[C@H](O)[C@H](O)[C@H](O)COP(=O)([O-])[O-].O=O.O=O.O=O>>*C1CC=C2C3CCC4CCCCC4(C)C3CCC21C.[H]C(=O)[O-].CC1=C(C)C=C2C(=C1)/N=C1/C(=O)[N-]C(=O)N=C1N2C[C@H](O)[C@H](O)[C@H](O)COP(=O)([O-])[O-].CC1=C(C)C=C2C(=C1)/N=C1/C(=O)[N-]C(=O)N=C1N2C[C@H](O)[C@H](O)[C@H](O)COP(=O)([O-])[O-].CC1=C(C)C=C2C(=C1)/N=C1/C(=O)[N-]C(=O)N=C1N2C[C@H](O)[C@H](O)[C@H](O)COP(=O)([O-])[O-].[H]O[H].[H]O[H].[H]O[H].[H]O[H].[H+].[H+].[H+].[H+]
Status: approved, chemically balanced.
Gene Ontology function: GO:0008398 sterol 14-demethylase activity
Cross-references: MetaCyc RXN-13961; KEGG R12118
Comment: Multi-step reaction: RHEA:68060 and RHEA:68064 and RHEA:68068
General form of 4 reaction(s):
- obtusifoliol + 3 reduced [NADPH--hemoprotein reductase] + 3 O2 = 4alpha-methyl-5alpha-ergosta-8,14,24(28)-trien-3beta-ol + formate + 3 oxidized [NADPH--hemoprotein reductase] + 4 H2O + 4 H(+) (RHEA:14917)
- lanosterol + 3 reduced [NADPH--hemoprotein reductase] + 3 O2 = 4,4-dimethyl-5alpha-cholesta-8,14,24-trien-3beta-ol + formate + 3 oxidized [NADPH--hemoprotein reductase] + 4 H2O + 4 H(+) (RHEA:25286)
- 24,25-dihydrolanosterol + 3 reduced [NADPH--hemoprotein reductase] + 3 O2 = 4,4-dimethyl-8,14-cholestadien-3beta-ol + formate + 3 oxidized [NADPH--hemoprotein reductase] + 4 H2O + 4 H(+) (RHEA:45960)
- eburicol + 3 reduced [NADPH--hemoprotein reductase] + 3 O2 = 14-demethyleburicol + formate + 3 oxidized [NADPH--hemoprotein reductase] + 4 H2O + 4 H(+) (RHEA:75439)

Enzymes curated in Swiss-Prot (35 proteins, 31 organisms):
- Arabidopsis thaliana (Mouse-ear cress): CYP51G1, Sterol 14-demethylase (Q9SAA9; experimental; PMID:11437378, PMID:16040657)
- Aspergillus fumigatus (strain ATCC MYA-4609 / CBS 101355 / FGSC A1100 / Af293) (Neosartorya fumigata): cyp51B, Sterol 14-alpha demethylase cyp51B (E9QY26; physiological direction left-to-right; experimental; PMID:18191972, PMID:26269599, PMID:26459890, PMID:28461309, PMID:29439966); cyp51A, Sterol 14-alpha demethylase cyp51A (Q4WNT5; physiological direction left-to-right; experimental; PMID:18191972, PMID:26459890, PMID:29439966, PMID:9184358)
- Candida albicans (strain SC5314 / ATCC MYA-2876) (Yeast): ERG11, Lanosterol 14-alpha demethylase (P10613; physiological direction left-to-right; experimental; PMID:10393548, PMID:28258218, PMID:8647850, PMID:9559662)
- Danio rerio (Zebrafish) (Brachydanio rerio): cyp51, Lanosterol 14-alpha demethylase (Q1JPY5; physiological direction left-to-right; experimental; PMID:24361620)
- Homo sapiens (Human): CYP51A1, Lanosterol 14-alpha demethylase (Q16850; physiological direction left-to-right; experimental; PMID:20149798, PMID:8619637, PMID:9559662)
- Mus musculus (Mouse): Cyp51a1, Lanosterol 14-alpha demethylase (Q8K0C4; physiological direction left-to-right; experimental; PMID:21705796)
- Rattus norvegicus (Rat): Cyp51a1, Lanosterol 14-alpha demethylase (Q64654; physiological direction left-to-right; experimental; PMID:10544287, PMID:11328599, PMID:1872829, PMID:3782148, PMID:7665087)
- Saccharomyces cerevisiae (strain ATCC 204508 / S288c) (Baker's yeast): ERG11, Lanosterol 14-alpha demethylase CYP51 (P10614; physiological direction left-to-right; experimental; PMID:105731, PMID:1872829, PMID:3543000, PMID:369554)
- Trypanosoma cruzi (strain CL Brener): CYP51, Sterol 14-alpha demethylase (Q7Z1V1; experimental; PMID:16321980)
- Acanthamoeba polyphaga mimivirus (APMV): MIMI_L808, Probable lanosterol 14-alpha demethylase (Q5UQI3)
- Aspergillus flavus (strain ATCC 200026 / FGSC A1120 / IAM 13836 / NRRL 3357 / JCM 12722 / SRRC 167): cyp51A, Sterol 14-alpha demethylase (B8N2C8; physiological direction left-to-right; by similarity); cyp51B, Sterol 14-alpha demethylase (B8NFL5; physiological direction left-to-right; by similarity); cyp51c, Sterol 14-alpha demethylase (B8NUK6; physiological direction left-to-right; by similarity)
- Aspergillus nomiae NRRL (strain ATCC 15546 / NRRL 13137 / CBS 260.88 / M93): rstn2, Sterol 14-alpha demethylase rstn2 (A0A0L1JEW4; physiological direction left-to-right; by similarity)
- Aspergillus sclerotiorum: resB, Sterol 14-alpha demethylase resB (P0DXU9; physiological direction left-to-right; by similarity)
- Bos taurus (Bovine): CYP51A1, Lanosterol 14-alpha demethylase (Q4PJW3; physiological direction left-to-right; by similarity)
- Candida glabrata (strain ATCC 2001 / BCRC 20586 / JCM 3761 / NBRC 0622 / NRRL Y-65 / CBS 138) (Yeast) (Nakaseomyces glabratus): ERG11, Lanosterol 14-alpha demethylase (P50859; physiological direction left-to-right; by similarity)
- Candida tropicalis (Yeast): ERG11, Lanosterol 14-alpha demethylase (P14263; physiological direction left-to-right; by similarity)
- Cunninghamella elegans: CYP51, Lanosterol 14-alpha demethylase (Q9UVC3; physiological direction left-to-right; by similarity)
- Dictyostelium discoideum (Social amoeba): cyp51, Probable lanosterol 14-alpha demethylase (Q1ZXH9; physiological direction left-to-right; by similarity)
- Eremothecium gossypii (strain ATCC 10895 / CBS 109.51 / FGSC 9923 / NRRL Y-1056) (Yeast) (Ashbya gossypii): ERG11, Lanosterol 14-alpha demethylase (Q759W0; physiological direction left-to-right; by similarity)
- Erysiphe necator (Grape powdery mildew) (Uncinula necator): CYP51, Eburicol 14-alpha-demethylase (O14442; physiological direction left-to-right; by similarity)
- Gibberella zeae (strain ATCC MYA-4620 / CBS 123657 / FGSC 9075 / NRRL 31084 / PH-1) (Wheat head blight fungus) (Fusarium graminearum): CYP51B, Sterol 14-alpha demethylase CYP51A (I1RBR4; physiological direction left-to-right; curator inference; PMID:23442154); CYP51A, Sterol 14-alpha demethylase CYP51A (I1RJR2; physiological direction left-to-right; curator inference; PMID:23442154)
- Macaca fascicularis (Crab-eating macaque) (Cynomolgus monkey): CYP51A1, Lanosterol 14-alpha demethylase (Q4R8S6; physiological direction left-to-right; by similarity)
- Mycosarcoma maydis (Corn smut fungus) (Ustilago maydis): ERG11, Lanosterol 14-alpha demethylase (P49602; physiological direction left-to-right; by similarity)
- Penicillium italicum (Blue mold): CYP51, Eburicol 14-alpha-demethylase (Q12664; physiological direction left-to-right; by similarity)
- Pichia kudriavzevii (Yeast) (Issatchenkia orientalis): CYP51, Lanosterol 14-alpha demethylase (Q02315; physiological direction left-to-right; by similarity)
- Pongo abelii (Sumatran orangutan) (Pongo pygmaeus abelii): CYP51A1, Lanosterol 14-alpha demethylase (Q5RE72; physiological direction left-to-right; by similarity)
- Pyrenophora dematioidea (Helminthosporium dematioideum): ORF1, Sterol 14-alpha demethylase (P0DXV0; physiological direction left-to-right; by similarity)
- Schizosaccharomyces pombe (strain 972 / ATCC 24843) (Fission yeast): erg11, Lanosterol 14-alpha demethylase erg11 (Q09736; physiological direction left-to-right; curator inference; PMID:27585850)
- Sorghum bicolor (Sorghum) (Sorghum vulgare): CYP51, Obtusifoliol 14-alpha demethylase (P93846)
- Sus scrofa (Pig): CYP51A1, Lanosterol 14-alpha demethylase (O46420; physiological direction left-to-right; by similarity)
- Triticum aestivum (Wheat): CYP51, Obtusifoliol 14-alpha demethylase (P93596)

Literature: PMID:11437378, PMID:20149798, PMID:16040657, PMID:8619637, PMID:16321980, PMID:24361620, PMID:7665087
